Drug: Bambuterol (INN)
KEGG drug D07377

Properties
* Formula: C18H29N3O5
* Exact mass: 367.2107
* Mol weight: 367.44

Efficacy
* Bronchodilator, beta2-Adrenergic receptor agonist

Targets
* ADRB2

Pathways of the targets
* Calcium signaling pathway (hsa04020)
* cAMP signaling pathway (hsa04024)
* Neuroactive ligand-receptor interaction (hsa04080)

Class
* Cardiovascular agent
* DG01456  Adrenergic receptor agonist
* DG01455  beta-Adrenergic receptor agonist
* DG01452  beta2-Adrenergic receptor agonist

Classification
* Anatomical Therapeutic Chemical (ATC) classification > R RESPIRATORY SYSTEM > R03 DRUGS FOR OBSTRUCTIVE AIRWAY DISEASES > R03C ADRENERGICS FOR SYSTEMIC USE > R03CC Selective beta-2-adrenoreceptor agonists > R03CC12 Bambuterol
* Drug groups > Cardiovascular agent > DG01456  Adrenergic receptor agonist > DG01455  beta-Adrenergic receptor agonist > DG01452  beta2-Adrenergic receptor agonist > DG01060  Bambuterol
* Target-based classification of drugs > G Protein-coupled receptors > Rhodopsin family > Adrenaline > ADRB2
* Prodrugs [br08324.html]

Comment
* Phenethylamine derivative
* Active form of prodrug: Terbutaline
* ATC code: R03CC12
* Chemical structure group: DG01060

Cross-references
* CAS: 81732-65-2
* PubChem: 51091713
* ChEBI: 553827
* LigandBox: D07377
* NIKKAJI: J126.243B
